rucaparib
Mus musculus, Comparative Toxicogenomics Database, MeSH C531549

Interactions in context:
- rucaparib inhibits the reaction [Ethanol results in increased expression of CCL2 protein] (PMID 29317476)
- rucaparib inhibits the reaction [Ethanol results in increased expression of IL6 protein] (PMID 29317476)
- rucaparib inhibits the reaction [Ethanol results in increased expression of TNF protein] (PMID 29317476)

Effects on cell and tissue processes:
- rucaparib inhibits the reaction [Ethanol results in decreased cholesterol homeostasis], in Plasma (PMID 29317476)
- rucaparib inhibits the reaction [[Ethanol results in decreased cholesterol homeostasis] which results in increased abundance of Cholesterol], in Plasma (PMID 29317476)
- rucaparib inhibits the reaction [Ethanol results in increased lipid droplet formation], in Liver (PMID 29317476)
- rucaparib inhibits the reaction [Ethanol results in increased negative regulation of multicellular organism growth], in Body Regions (PMID 29317476)
- rucaparib inhibits the reaction [Ethanol results in increased positive regulation of NAD metabolic process], in Liver (PMID 29317476)
- rucaparib inhibits the reaction [[Ethanol results in increased positive regulation of NAD metabolic process] which results in decreased abundance of NAD], in Liver (PMID 29317476)
- rucaparib inhibits the reaction [Ethanol results in increased positive regulation of organ growth], in Liver (PMID 29317476)
- rucaparib inhibits the reaction [Ethanol results in increased protein poly-ADP-ribosylation], in Liver (PMID 29317476)
- rucaparib inhibits the reaction [Ethanol results in decreased triglyceride homeostasis], in Liver (PMID 29317476)
- rucaparib inhibits the reaction [Ethanol results in decreased triglyceride homeostasis], in Plasma (PMID 29317476)
- rucaparib inhibits the reaction [[Ethanol results in decreased triglyceride homeostasis] which results in increased abundance of Triglycerides], in Liver (PMID 29317476)
- rucaparib inhibits the reaction [[Ethanol results in decreased triglyceride homeostasis] which results in increased abundance of Triglycerides], in Plasma (PMID 29317476)
